EC 2.7.7.76: molybdenum cofactor cytidylyltransferase

Reaction catalysed:
- Mo-molybdopterin + CTP + H(+) = Mo-molybdopterin cytosine dinucleotide + diphosphate
Other names: MoCo cytidylyltransferase; Mo-MPT cytidyltransferase
Comments:
- Catalyzes the cytidylation of the molybdenum cofactor.
- This modification occurs only in prokaryotes.
- ATP or GTP cannot replace CTP.
Class: Transferases (EC 2.-.-.-) > Transferring phosphorus-containing groups (EC 2.7.-.-) > Nucleotidyltransferases (EC 2.7.7.-)
Rhea reactions: Mo-molybdopterin + CTP + H(+) = Mo-molybdopterin cytosine dinucleotide + diphosphate (RHEA:31335)
Cofactors recorded on its proteins: Mg(2+) (1), Mn(2+) (1)

Swiss-Prot proteins (1 in 1 organisms):
- Escherichia coli (strain K12): mocA (Q46810)
